Pathway: glycerophospholipid metabolism
Organism: Methanococcus maripaludis (strain C6 / ATCC BAA-1332)

Class: Membrane lipid metabolism

Member: Digeranylgeranylglycerophospholipid reductase, gene MmarC6_0522, UniProt A9A6R1, EC 1.3.-.-
  a 2,3-bis-O-(geranylgeranyl)-sn-glycerol 1-phospholipid + 8 AH2 => a 2,3-bis-O-phytanyl-sn-glycerol 1-phospholipid + 8 A [RHEA:64376]
  2,3-bis-O-(geranylgeranyl)-sn-glycerol 1-phosphate + 8 AH2 => 2,3-bis-O-(phytanyl)-sn-glycerol 1-phosphate + 8 A [RHEA:64368]
  CDP-2,3-bis-O-(geranylgeranyl)-sn-glycerol + 8 AH2 => CDP-2,3-bis-O-(phytanyl)-sn-glycerol + 8 A [RHEA:84207]
  archaetidylserine + 8 AH2 => 2,3-bis-O-phytanyl-sn-glycero-3-phospho-L-serine + 8 A [RHEA:84215]
  Cofactors: FAD
  Evidence for the pathway: by sequence model
Member: Geranylgeranylglyceryl phosphate synthase, gene MmarC6_0942, UniProt A9A8T4, EC 2.5.1.41
  sn-glycerol 1-phosphate + (2E,6E,10E)-geranylgeranyl diphosphate = sn-3-O-(geranylgeranyl)glycerol 1-phosphate + diphosphate [RHEA:23404]
  Cofactors: Mg(2+)
  Location: Cytoplasm
  Evidence for the pathway: by sequence model
Member: Digeranylgeranylglyceryl phosphate synthase, gene MmarC6_0995, UniProt A9A8Y7, EC 2.5.1.42
  sn-3-O-(geranylgeranyl)glycerol 1-phosphate + (2E,6E,10E)-geranylgeranyl diphosphate = 2,3-bis-O-(geranylgeranyl)-sn-glycerol 1-phosphate + diphosphate [RHEA:18109]
  Cofactors: Mg(2+)
  Location: Cell membrane; Multi-pass membrane protein
  Function: Prenyltransferase that catalyzes the transfer of the geranylgeranyl moiety of geranylgeranyl diphosphate (GGPP) to the C2 hydroxyl of (S)-3-O-geranylgeranylglyceryl phosphate (GGGP). This reaction is the second ether-bond-formation step in the biosynthesis of archaeal membrane lipids.
  Evidence for the pathway: by sequence model
Member: CDP-archaeol synthase, gene carS (MmarC6_0973), UniProt A9A8W5, EC 2.7.7.67
  2,3-bis-O-(geranylgeranyl)-sn-glycerol 1-phosphate + CTP + H(+) = CDP-2,3-bis-O-(geranylgeranyl)-sn-glycerol + diphosphate [RHEA:25690]
  Cofactors: Mg(2+)
  Location: Cell membrane; Multi-pass membrane protein
  Function: Catalyzes the formation of CDP-2,3-bis-(O-geranylgeranyl)-sn-glycerol (CDP-archaeol) from 2,3-bis-(O-geranylgeranyl)-sn-glycerol 1-phosphate (DGGGP) and CTP. This reaction is the third ether-bond-formation step in the biosynthesis of archaeal membrane lipids.
  Evidence for the pathway: by sequence model
Member: Glycerol-1-phosphate dehydrogenase [NAD(P)+], gene egsA (MmarC6_0730), UniProt A9A874, EC 1.1.1.261
  sn-glycerol 1-phosphate + NAD(+) = dihydroxyacetone phosphate + NADH + H(+) [RHEA:21412]
  sn-glycerol 1-phosphate + NADP(+) = dihydroxyacetone phosphate + NADPH + H(+) [RHEA:21416]
  Cofactors: Zn(2+)
  Location: Cytoplasm
  Evidence for the pathway: by sequence model
